Organism: Candida glabrata (strain ATCC 2001 / BCRC 20586 / JCM 3761 / NBRC 0622 / NRRL Y-65 / CBS 138) (Yeast) (Nakaseomyces glabratus)

Member: GPI mannosyltransferase 3, gene GPI10 (CAGL0F07843g), UniProt Q6FTY5, EC 2.4.1.-
  Location: Endoplasmic reticulum membrane; Multi-pass membrane protein
  Function: Mannosyltransferase involved in glycosylphosphatidylinositol-anchor biosynthesis. Transfers the third mannose to Man2-GlcN-acyl-PI during GPI precursor assembly (By similarity).
Member: Glycosylphosphatidylinositol anchor biosynthesis protein 11, gene GPI11 (CAGL0H01485g), UniProt Q6FSD1
  Location: Endoplasmic reticulum membrane; Multi-pass membrane protein
  Function: Acts in the GPI biosynthetic pathway between GlcNAc-PI synthesis and GPI transfer to protein.
Member: GPI mannosyltransferase 1, gene GPI14 (CAGL0B03905g), UniProt Q6FXQ5, EC 2.4.1.-
  Location: Endoplasmic reticulum membrane; Multi-pass membrane protein
  Function: Mannosyltransferase involved in glycosylphosphatidylinositol-anchor biosynthesis. Transfers the first alpha-1,4-mannose to GlcN-acyl-PI during GPI precursor assembly. Required for cell wall integrity (By similarity).
Member: GPI mannosyltransferase 2, gene GPI18 (CAGL0C04235g), UniProt Q6FWN4, EC 2.4.1.-
  Location: Endoplasmic reticulum membrane; Multi-pass membrane protein
  Function: Mannosyltransferase involved in glycosylphosphatidylinositol-anchor biosynthesis. Transfers the second mannose to the glycosylphosphatidylinositol during GPI precursor assembly (By similarity).
Member: GPI-anchored wall transfer protein 1, gene GWT1 (CAGL0L03432g), UniProt Q6FLH2, EC 2.3.-.-
  Location: Endoplasmic reticulum membrane; Multi-pass membrane protein
  Function: Probable acetyltransferase, which acetylates the inositol ring of phosphatidylinositol during biosynthesis of GPI-anchor.
Member: GPI ethanolamine phosphate transferase 2, gene LAS21 (CAGL0J05236g), UniProt Q6FPB2, EC 2.-.-.-
  Location: Endoplasmic reticulum membrane; Multi-pass membrane protein
  Function: Ethanolamine phosphate transferase involved in glycosylphosphatidylinositol-anchor biosynthesis. Transfers ethanolamine phosphate to the GPI second mannose (By similarity).
Member: GPI ethanolamine phosphate transferase 1, gene MCD4 (CAGL0M08448g), UniProt Q6FJ81, EC 2.-.-.-
  Location: Endoplasmic reticulum membrane; Multi-pass membrane protein
  Function: Ethanolamine phosphate transferase involved in glycosylphosphatidylinositol-anchor biosynthesis. Transfers ethanolamine phosphate to the first alpha-1,4-linked mannose of the glycosylphosphatidylinositol precursor of GPI-anchor (By similarity).
Member: Protein PBN1, gene PBN1 (CAGL0B00506g), UniProt Q6FX62
  Location: Endoplasmic reticulum membrane; Single-pass type III membrane protein
  Function: Required for proper folding and/or the stability of a subset of proteins in the endoplasmic reticulum. Component of glycosylphosphatidylinositol-mannosyltransferase 1 which transfers the first of the 4 mannoses in the GPI-anchor precursors during GPI-anchor biosynthesis. Probably acts by stabilizing the mannosyltransferase GPI14 (By similarity).
Member: GPI mannosyltransferase 4, gene SMP3 (CAGL0K09548g), UniProt Q6FMA9, EC 2.4.1.-
  Location: Endoplasmic reticulum membrane; Multi-pass membrane protein
  Function: Alpha-1,2-mannosyltransferase involved in glycosylphosphatidylinositol-anchor biosynthesis. Transfers a fourth mannose to trimannosyl-GPIs during GPI precursor assembly. The presence of a fourth mannose in GPI is essential in fungi (By similarity).

Pathway: glycosylphosphatidylinositol-anchor biosynthesis (glycolipid biosynthesis) in Candida glabrata (strain ATCC 2001 / BCRC 20586 / JCM 3761 / NBRC 0622 / NRRL Y-65 / CBS 138) (Yeast) (Nakaseomyces glabratus).
